Left side:
- 9,10-epoxy-(12Z)-octadecenoate [9(10)-EpOME(1−)]: CHEBI:84023; formula C18H31O3, charge -1; SMILES CCCCC/C=C\CC1OC1CCCCCCCC(=O)[O-]
- H2O [water]: CHEBI:15377; formula H2O, charge 0; SMILES O
Right side:
- 9,10-dihydroxy-(12Z)-octadecenoate [9,10-DiHOME(1−)]: CHEBI:84027; formula C18H33O4, charge -1; SMILES CCCCC/C=C\CC(O)C(O)CCCCCCCC(=O)[O-]
Reaction SMILES (left to right): CCCCC/C=C\CC1OC1CCCCCCCC(=O)[O-].[H]O[H]>>CCCCC/C=C\CC(O)C(O)CCCCCCCC(=O)[O-]
Status: approved, chemically balanced.

Enzymes curated in Swiss-Prot (7 proteins, 5 organisms):
- Caenorhabditis elegans: ceeh-1, Epoxide hydrolase 1 (G5EBI4; physiological direction left-to-right; experimental; PMID:18267101)
- Homo sapiens (Human): EPHX2, Bifunctional epoxide hydrolase 2 (P34913; physiological direction left-to-right; experimental; PMID:22798687); EPHX3, Epoxide hydrolase 3 (Q9H6B9; physiological direction left-to-right; experimental; PMID:22798687)
- Mus musculus (Mouse): Ephx2, Bifunctional epoxide hydrolase 2 (P34914; physiological direction left-to-right; by similarity); Ephx3, Epoxide hydrolase 3 (Q3V1F8; physiological direction left-to-right; by similarity)
- Rattus norvegicus (Rat): Ephx2, Bifunctional epoxide hydrolase 2 (P80299; physiological direction left-to-right; by similarity)
- Xenopus tropicalis (Western clawed frog) (Silurana tropicalis): ephx3, Epoxide hydrolase 3 (Q0IIS3; physiological direction left-to-right; by similarity)

Literature: PMID:22798687, PMID:18267101

These participants make up RHEA:44032: 9,10-epoxy-(12Z)-octadecenoate + H2O = 9,10-dihydroxy-(12Z)-octadecenoate
Gene Ontology function: GO:0004301 epoxide hydrolase activity
Specific form of: an epoxide + H2O = an ethanediol (RHEA:19037)
